Organism: Bacillus subtilis 168
Source: SubtiWiki

Genes in order:
1. yvyE (BSU_35510): unknown
2. tagV (BSU_35520): phosphotransferase, responsible for attachment of anionic polymers to peptidoglycan

Repressed by: spo0A

Operon: yvyE to tagV operon
